TPP regulon
Mycobacterium smegmatis str. MC2 155, RegPrecise 3

Biological process: Thiamine biosynthesis
Effector: Thiamine pyrophosphate
Regulator family: RF00059
Regulog: TPP - Mycobacteriaceae
Regulator type: RNA regulatory element
Size: 8 genes in 3 operons
Method: comparative genomics reconstruction; positions are relative to the first gene's start codon

Regulated operons:
- thiO-thiS-thiG. Element: ACGGGCAACACGGGA... at -102 (score 46.8). Genes: thiO (MSMEG_0791): Glycine oxidase ThiO (EC 1.4.3.19); thiS (MSMEG_0792): Sulfur carrier protein ThiS; thiG (MSMEG_0793): Thiazole biosynthesis protein ThiG.
- thiC-thiD. Element: CAGAGAAAACCGCGG... at -163 (score 51.8). Genes: thiC (MSMEG_0826): Thiamin biosynthesis protein ThiC; thiD (MSMEG_0825): Phosphomethylpyrimidine kinase (EC 2.7.4.7).
- ykoE-ykoD-ykoC. Element: GAACAACCCACGCGG... at -105 (score 58.7). Genes: ykoE (MSMEG_6726): Substrate-specific component YkoE of thiamin-regulated ECF transporter for HydroxyMethylPyrimidine; ykoD (MSMEG_6725): ATPase component YkoD of energizing module of thiamin-regulated ECF transporter for HydroxyMethylPyrimidine; ykoC (MSMEG_6724): Transmembrane component YkoC of energizing module of thiamin-regulated ECF transporter for HydroxyMethylPyrimidine.
